Protein Synthesis: Phenylalanine (SMP0111876, PW112934)

Organism: Homo sapiens
Category: Protein Pathway

Description:
Protein synthesis is an essential life process that builds the important large amino acid macromolecules that function as enzymes, antibodies, and cellular structural components. Although synthesis begins with the transcription of DNA into RNA, this pathway depicts the reactions that occur during translation. Transcribed messenger RNA (mRNA), which contains the genetic code to direct protein synthesis, is transported out of the nucleus and becomes bound to ribosomes in the cytoplasm or endoplasmic reticulum. The amino acids required to assemble polypeptide chains are delivered to the ribosomes using transfer RNA (tRNA). Each tRNA molecule has both a binding site for a specific amino acid and a three-nucleotide sequence called the anticodon that forms three complementary base pairs with an mRNA codon. Charging or loading the appropriate amino acid onto its tRNA is carried out by an aminoacyl-tRNA synthetase (aaRS or ARS), also called tRNA-ligase. This enzyme catalyzes the esterification of an amino acid to one of all its compatible tRNAs to form an aminoacyl-tRNA. Each of the twenty amino acids has a corresponding aa-tRNA made by a specific aminoacyl-tRNA synthetase. Ribosomes match the anticodons of the charged tRNA molecules with successive codons of the mRNA. After a match is found, the ribosome transfers the amino acid from the matching tRNA onto the growing peptide chain via a reaction termed peptide condensation, and the tRNAs, no longer carrying amino acids, are released.

Reactions:
1. L-Phenylalanine + tRNA(Phe) + Adenosine triphosphate => Adenosine monophosphate + L-Phenylalanyl-tRNA(Phe) + Pyrophosphate; catalyst: Phenylalanine--tRNA ligase (FARSB, FARSA); EC 6.1.1.20; in Cytoplasm
2. L-Phenylalanyl-tRNA(Phe) + Large 60S Ribosomal Subunit (Homo sapiens)_Small 40S Ribosomal Subunit (Homo sapiens)_mRNA (RPL28, RPL23, RPL37A, RPL10, RPLP2, RPL27, RPL30, RPL13, RPL36A, RPL17, RPLP0, RPL11, RPL29, RPL6, RPL23A, RPL12, RPL4, RPL41, RPL8, RPL19, RPL14, RPL35A, RPL10A, RPL13A, RPL38, RPL5, RPL7, RPL15, RPL3, RPLP1, RPL31, RPL34, RPL26, RPL18, RPL37, RPL9, RPL18A, RPL22, RPL36, RPL24, UBA52, RPL35, RPL32, RPL21, RPL7A, RPL27A, RPL39, RACK1, RPS6, RPS8, RPS20, RPS27, FAU, RPS11, RPS23, RPS29, RPS15A, RPS17, RPS26, RPS3, RPS14, RPS12, RPS19, RPSA, RPS24, RPS4X, RPS7, RPS16, RPS28, RPS15, RPS9, RPS10, RPS21, RPS13, RPS3A, RPS18, RPS5, RPS2, RPS25) => L-Phenylalanyl-tRNA(Phe)_Large 60S Ribosomal Subunit (Homo sapiens)_Small 40S Ribosomal Subunit (Homo sapiens)_mRNA (RPL28, RPL23, RPL37A, RPL10, RPLP2, RPL27, RPL30, RPL13, RPL36A, RPL17, RPLP0, RPL11, RPL29, RPL6, RPL23A, RPL12, RPL4, RPL41, RPL8, RPL19, RPL14, RPL35A, RPL10A, RPL13A, RPL38, RPL5, RPL7, RPL15, RPL3, RPLP1, RPL31, RPL34, RPL26, RPL18, RPL37, RPL9, RPL18A, RPL22, RPL36, RPL24, UBA52, RPL35, RPL32, RPL21, RPL7A, RPL27A, RPL39, RACK1, RPS6, RPS8, RPS20, RPS27, FAU, RPS11, RPS23, RPS29, RPS15A, RPS17, RPS26, RPS3, RPS14, RPS12, RPS19, RPSA, RPS24, RPS4X, RPS7, RPS16, RPS28, RPS15, RPS9, RPS10, RPS21, RPS13, RPS3A, RPS18, RPS5, RPS2, RPS25); in Cytoplasm

Linked pathways:
Phenylalanine and Tyrosine Metabolism (SMP0000008) via L-Phenylalanine

Proteins:
60S ribosomal protein L10 (RPL10, P27635); 60S ribosomal protein L10a (RPL10A, P62906); 60S ribosomal protein L11 (RPL11, P62913); 60S ribosomal protein L12 (RPL12, P30050); Phenylalanine--tRNA ligase alpha subunit (FARSA, Q9Y285); 60S ribosomal protein L13 (RPL13, P26373); 60S ribosomal protein L13a (RPL13A, P40429); 60S ribosomal protein L14 (RPL14, P50914); 60S ribosomal protein L15 (RPL15, P61313); 60S ribosomal protein L17 (RPL17, P18621); 60S ribosomal protein L18 (RPL18, Q07020); 60S ribosomal protein L18a (RPL18A, Q02543); 60S ribosomal protein L19 (RPL19, P84098); 60S ribosomal protein L21 (RPL21, P46778); 60S ribosomal protein L23 (RPL23, P62829); 60S ribosomal protein L23a (RPL23A, P62750); 60S ribosomal protein L24 (RPL24, P83731); 60S ribosomal protein L26 (RPL26, P61254); 60S ribosomal protein L27 (RPL27, P61353); 60S ribosomal protein L27a (RPL27A, P46776); 60S ribosomal protein L28 (RPL28, P46779); 60S ribosomal protein L3 (RPL3, P39023); 60S ribosomal protein L30 (RPL30, P62888); 60S ribosomal protein L31 (RPL31, P62899); 60S ribosomal protein L32 (RPL32, P62910); 60S ribosomal protein L34 (RPL34, P49207); 60S ribosomal protein L35 (RPL35, P42766); Phenylalanine--tRNA ligase beta subunit (FARSB, Q9NSD9); 60S ribosomal protein L41 (RPL41, P62945); 60S ribosomal protein L5 (RPL5, P46777); 60S ribosomal protein L6 (RPL6, Q02878); 60S ribosomal protein L35a (RPL35A, P18077); 60S ribosomal protein L36 (RPL36, Q9Y3U8); 60S ribosomal protein L36a (RPL36A, P83881); 60S ribosomal protein L37 (RPL37, P61927); 60S ribosomal protein L37a (RPL37A, P61513); 60S ribosomal protein L38 (RPL38, P63173); 60S ribosomal protein L39 (RPL39, P62891); 60S ribosomal protein L4 (RPL4, P36578); Ubiquitin-60S ribosomal protein L40 (UBA52, P62987); 60S ribosomal protein L7 (RPL7, P18124); 60S ribosomal protein L7a (RPL7A, P62424); 60S ribosomal protein L8 (RPL8, P62917); 60S ribosomal protein L9 (RPL9, P32969); 60S acidic ribosomal protein P0 (RPLP0, P05388); 60S acidic ribosomal protein P1 (RPLP1, P05386); 60S acidic ribosomal protein P2 (RPLP2, P05387); 40S ribosomal protein S13 (RPS13, P62277); 40S ribosomal protein S12 (RPS12, P25398); 40S ribosomal protein S11 (RPS11, P62280); 40S ribosomal protein S10 (RPS10, P46783); 40S ribosomal protein S30 (FAU, P62861); 40S ribosomal protein S16 (RPS16, P62249); 40S ribosomal protein S15a (RPS15A, P62244); 40S ribosomal protein S15 (RPS15, P62841); 40S ribosomal protein S14 (RPS14, P62263); 40S ribosomal protein S23 (RPS23, P62266); 40S ribosomal protein S27 (RPS27, P42677); 40S ribosomal protein S21 (RPS21, P63220); 40S ribosomal protein S20 (RPS20, P60866); 40S ribosomal protein S2 (RPS2, P15880); 40S ribosomal protein S19 (RPS19, P39019); 40S ribosomal protein S18 (RPS18, P62269); 40S ribosomal protein S17 (RPS17, P08708); 40S ribosomal protein S26 (RPS26, P62854); 40S ribosomal protein S25 (RPS25, P62851); 40S ribosomal protein S24 (RPS24, P62847); 40S ribosomal protein S6 (RPS6, P62753); 40S ribosomal protein S5 (RPS5, P46782); Receptor of activated protein C kinase 1 (RACK1, P63244); 40S ribosomal protein S4, X isoform (RPS4X, P62701); 40S ribosomal protein S3a (RPS3A, P61247); 40S ribosomal protein S3 (RPS3, P23396); 40S ribosomal protein S29 (RPS29, P62273); 40S ribosomal protein S28 (RPS28, P62857); 60S ribosomal protein L29 (RPL29, P47914); 60S ribosomal protein L22 (RPL22, P35268); 40S ribosomal protein S8 (RPS8, P62241); 40S ribosomal protein S7 (RPS7, P62081); 40S ribosomal protein SA (RPSA, P08865); 40S ribosomal protein S9 (RPS9, P46781)

Metabolites:
Adenosine monophosphate; Adenosine triphosphate; L-Phenylalanine; Pyrophosphate

References:
PMID 20223217, PMID 12962325, PMID 8706699, PMID 15461802, PMID 14702039, PMID 10591208, PMID 8268230, PMID 11875025, PMID 7772601